# carnitine monooxygenase
EC 1.14.13.239
Class: Oxidoreductases > Acting on paired donors, with incorporation or reduction of molecular oxygen > With NADH or NADPH as one donor, and incorporation of one atom of oxygen into the other donor
Systematic name: L-carnitine,NAD(P)H:oxygen oxidoreductase (trimethylamine-forming)
Also called: cntAB (gene names); yeaWX (gene names)

Reaction
  L-carnitine + NAD(P)H + H+ + O2 = (3R)-3-hydroxy-4-oxobutanoate + trimethylamine + NAD(P)+ + H2O

Reactions in KEGG
  L-Carnitine + NADH + H+ + Oxygen <=> (3R)-3-Hydroxy-4-oxobutanoate + Trimethylamine + NAD+ + H2O (R11875)
  L-Carnitine + NADPH + H+ + Oxygen <=> (3R)-3-Hydroxy-4-oxobutanoate + Trimethylamine + NADP+ + H2O (R11911)

Substrates
  L-carnitine; NADH; NADPH; H+; O2

Products
  (3R)-3-hydroxy-4-oxobutanoate; trimethylamine; NAD+; NADP+; H2O

Comment
  The bacterial enzyme is a complex consisting of a reductase and an oxygenase components. The reductase subunit contains a flavin and a plant-type ferredoxin [2Fe-2S] cluster, while the oxygenase subunit has two domains, a Rieske-type protein in which a [2Fe-2S] cluster is coordinated by two histidine and two cysteine residues, and a domain with a catalytic mononuclear iron centre [4].

Orthologs
  carnitine monooxygenase subunit (cntB, K22444): E. coli yeaX
  carnitine monooxygenase subunit (cntA, K22443): E. coli yeaW

History
  EC 1.14.13.239 created 2017

References
  Ditullio D et al. L-carnitine via enzyme-catalyzed oxidative kinetic resolution. Bioorg Med Chem 2:415-20 (1994) PMID:8000862
  Zhu Y et al. Carnitine metabolism to trimethylamine by an unusual Rieske-type oxygenase from human microbiota. Proc Natl Acad Sci U S A 111:4268-73 (2014) PMID:24591617
  Koeth RA et al. gamma-Butyrobetaine is a proatherogenic intermediate in gut microbial metabolism of L-carnitine to TMAO. Cell Metab 20:799-812 (2014) PMID:25440057
  Massmig M et al. Carnitine metabolism in the human gut: characterization of the two-component carnitine monooxygenase CntAB from Acinetobacter baumannii. J Biol Chem 295:13065-13078 (2020) PMID:32694223
  Quareshy M et al. Structural basis of carnitine monooxygenase CntA substrate specificity, inhibition, and intersubunit electron transfer. J Biol Chem 296:100038 (2021) PMID:33158989
